Fech (MGI:MGI:95513)
GO-CAM causal activity model. Organism: Mus musculus.

Annotated activities:
- Fech has heme binding [PMID 16503645]
- Fech has iron ion binding [PMID 14981080]
- Fech has iron-responsive element binding [PMID 7575558]
- Fech acts causally upstream of or within regulation of hemoglobin biosynthetic process [PMID 15931390]
- Fech acts causally upstream of or within porphyrin-containing compound biosynthetic process [PMID 12149233]
- Fech acts causally upstream of or within porphyrin-containing compound metabolic process [PMID 15931390]
- Fech acts causally upstream of or within cholesterol metabolic process [PMID 11160364]
- Fech acts causally upstream of or within response to light stimulus [PMID 1939658]
- Fech acts causally upstream of or within very-low-density lipoprotein particle assembly [PMID 11160364]
- Fech acts causally upstream of or within heme biosynthetic process [PMID 12149233, PMID 15496139, PMID 16306232, PMID 16503645, PMID 8611576, PMID 9989256]
- Fech acts causally upstream of or within multicellular organismal-level iron ion homeostasis [PMID 17003376]
- Fech acts causally upstream of or within erythrocyte differentiation [PMID 1939658]
- Fech acts causally upstream of or within regulation of eIF2 alpha phosphorylation by heme [PMID 15931390]
- Fech acts causally upstream of or within detection of UV [PMID 12149233]
- Fech has protoporphyrin ferrochelatase activity [PMID 12149233, PMID 14981080, PMID 15496139, PMID 16306232, PMID 16503645, PMID 17003376, PMID 8325637, PMID 8973195, PMID 9989256]
- Fech has tetrapyrrole binding [PMID 14981080, PMID 15496139, PMID 16503645]
Other statements:
- Fech (located in mitochondrial inner membrane) [PMID 12149233]
- Fech (located in mitochondrion (part of brain)) [PMID 14651853]
- Fech (located in mitochondrion (part of liver)) [PMID 14651853]
- Fech (located in mitochondrion (part of metanephros)) [PMID 14651853]
- Fech (located in mitochondrion) [PMID 18614015]